CACNB1 (calcium channel, voltage-dependent, beta 1 subunit)
Signalling relations curated in SPIKE. Organism: Homo sapiens.

Interacts with: GEM (IP) [PMID 17052716]; ATN1 (IP) [PMID 16713569]